4-tert-octylphenol
Hemiculter leucisculus, Comparative Toxicogenomics Database, MeSH C105260

Effects on cell and tissue processes:
- [Water Pollutants, Chemical results in increased xenobiotic transport] which results in increased uptake of 4-tert-octylphenol, in Muscle, Skeletal (PMID 30172116)
